Pathway: lipid IV(A) biosynthesis
Organism: Rhizobium meliloti (strain 1021) (Ensifer meliloti) (Sinorhizobium meliloti)

Class: Glycolipid biosynthesis

Sub-pathway: lipid IV(A) from (3R)-3-hydroxytetradecanoyl-[acyl-carrier-protein] and UDP-N-acetyl-alpha-D-glucosamine
Step 1 of 6: Acyl-[acyl-carrier-protein]--UDP-N-acetylglucosamine O-acyltransferase, gene lpxA (R01505), UniProt Q92Q45, EC 2.3.1.129
  a (3R)-hydroxyacyl-[ACP] + UDP-N-acetyl-alpha-D-glucosamine = a UDP-3-O-[(3R)-3-hydroxyacyl]-N-acetyl-alpha-D-glucosamine + holo-[ACP] [RHEA:67812]
  Location: Cytoplasm
  Function: Involved in the biosynthesis of lipid A, a phosphorylated glycolipid that anchors the lipopolysaccharide to the outer membrane of the cell.
  Evidence for the pathway: by sequence model
Step 6 of 6: Tetraacyldisaccharide 4'-kinase, gene lpxK (R00812), UniProt Q92RP7, EC 2.7.1.130
  a lipid A disaccharide + ATP = a lipid IVA + ADP + H(+) [RHEA:67840]
  Evidence for the pathway: by sequence model
